Pathway figure: ERK signaling pathway was hyperactivated in the patient’s tumor tissue
Paper: High-Throughput Mutation Data Now Complement Transcriptomic Profiling: Advances in Molecular Pathway Activation Analysis Approach in Cancer Biology. Anton Buzdin, et al. Cancer Inform. 2019;18:1176935119838844. PMC6434430, F2
Candidate Homo sapiens genes, from OCR of the figure and alias matching: ATF1, LAT, KIT, NTRK1, GRB2, RET, PDGFRA, PDGFRB, KRAS, DDR1, RAP1A, MYC, EGFR, JUN, FOS, SRF, BAD, ELK1, ZAP70, CSF1R

Caption: ERK signaling pathway was hyperactivated in the patient’s tumor tissue. Visualization was provided by Oncobox software. The pathway is shown as an interacting network, where green arrows indicate activation and red arrows indicate inhibition. Color depth of each node of the network corresponds to the logarithms of the case-to-normal (CNR) expression rate for each node, where “normal” is a geometric average between normal tissue samples, and the scale represents extent of up-/down-regulation. The molecular targets of Imatinib are shown by black arrows. ERK indicates extracellular signal-regulated kinase.
